Sugar Metabolism in an organism that the file does not name
Subsystem of OptFlux repository model iSR432, a genome-scale metabolic model of an organism that the file does not name. It holds 6 reactions.

1. cellulose_breakdown, EC 3.2.1.94, 3.2.1.4, 3.2.1.91
   2 cellulose + H2O => cellobiose  (extraorganism)

2. cellobiosephosphorylase, EC 2.4.1.20
   cellobiose + Phosphate => D-Glucose 1-phosphate + glc-D  (cytosol)

3. glucose-1-phosphatecytidylyltransferase, EC 2.7.7.33
   CTP C9H12N3O14P3 + D-Glucose 1-phosphate + H+ <=> cdpglu + Diphosphate  (cytosol)

4. CDP-glucose46dehydratase, EC 4.2.1.45
   cdpglu => cdpddglu + H2O  (cytosol)

5. betaglucosidase,cellulose, EC 3.2.1.21
   cellulose + H2O => glc-D  (extraorganism)

6. betaglucosidase, EC 3.2.1.21
   cellobiose + H2O => 2 glc-D  (cytosol)